NEPRO (Homo sapiens): relations recorded in Comparative Toxicogenomics Database
Pathway Commons computed the links between genes from records about chemicals. Many just mean that two genes share a chemical or a treatment in the cited papers.

NEPRO has its expression controlled by NOG [PMID 27188386].
NEPRO has its state changed by ABCB1 [PMID 25728017, 28903495]; ALAD [PMID 16341691, 19515364, 20510440, 28903495, 30025905, 30081045]; ALDH2 [PMID 28212632, 28903495]; BACH1 [PMID 28903495, 36096218]; GCLM [PMID 25728017, 28903495]; GSTT1 [PMID 25728017, 28903495]; HECTD4 [PMID 28212632, 28903495]; MT2A [PMID 22005883, 28903495]; MYL2 [PMID 28212632, 28903495]; SLC11A2 [PMID 25483413, 28903495]; SLC4A7 [PMID 17687451, 28903495]; STIM1 [PMID 24953315, 28903495]; TRPC1 [PMID 24953315, 28903495]; VDR [PMID 19515364, 20692022, 23433214, 28903495].
NEPRO is affected by N(alpha)-methyl-L-tryptophan [PMID 31054353]; Resveratrol [PMID 23557933]; acrolein [PMID 32699268]; alpha-pinene [PMID 32699268]; benzo[a]pyrene [PMID 27901495]; butanal [PMID 26079696]; caffeine [PMID 35688186]; cyclosporin A [PMID 25562108]; dicrotophos [PMID 28302478]; dorsomorphin [PMID 27188386]; doxorubicin [PMID 29803840]; lead(0) [PMID 28903495]; methotrexate [PMID 17400583]; methylmercury chloride [PMID 28001369]; ozone [PMID 32699268]; phenylmercury acetate [PMID 26272509, 27188386]; ribonucleotide; trichostatin A [PMID 24935251]; valproic acid [PMID 23179753, 25979313, 26272509, 27188386, 28001369]; volatile organic compound [PMID 32699268].